MNXR143394: Store of starch

Reaction: Starch n=300 repeat units (80 repeat units amylose, 220 repeat units amylopectin, corresponds to maize starch) [side 1] = Starch n=300 repeat units (80 repeat units amylose, 220 repeat units amylopectin, corresponds to maize starch) [side 2]
Mass and charge balanced. Transport between compartments.

The same reaction in each source database:
- BiGG SK_starch300_h (Store of starch): Starch n=300 repeat units (80 repeat units amylose, 220 repeat units amylopectin, corresponds to maize starch) [model boundary] = Starch n=300 repeat units (80 repeat units amylose, 220 repeat units amylopectin, corresponds to maize starch) [chloroplast]
